Cadherin signaling - Homo sapiens (human)
KEGG pathway hsa04519
Organism: Homo sapiens (human) (Eukaryotes > Animals > Mammals > Primates)

## Interactions and regulation
* The complex of WASF1 + ABI2 + BRK1 + NCKAP1/NCKAP1L + CYFIP1/CYFIP2 activates ARPC5 group (ARPC5, ARPC4, ARPC3, ARPC1B, ACTR3, ACTR2, ARPC2, ARPC1A, ACTR3B, ACTR3C, ARPC5L).
* ARPC5 group activates ACTB/ACTG1.
* WNT16 group (WNT16, WNT4, WNT1, WNT2, WNT3, WNT5A, WNT6, WNT7A, WNT7B, WNT8A, WNT8B, WNT10B, WNT11, WNT2B, WNT9A, WNT9B, WNT10A, WNT5B, WNT3A) activates the complex of LRP6/LRP5 + FZD10 group (FZD10, FZD2, FZD5, FZD3, FZD1, FZD4, FZD6, FZD7, FZD8, FZD9).
* The complex of LRP6/LRP5 + FZD10 group activates DVL1/DVL2/DVL3.
* DVL1/DVL2/DVL3 inhibits the complex of GSK3B + AXIN1/AXIN2 + APC2/APC.
* CDH2 group (CDH2, CDH3, CDH4, CDH5, CDH6, CDH7, CDH8, CDH9, CDH10, CDH11, CDH12, CDH13, CDH15, CDH16, CDH17, CDH18, CDH20, CDH19, CDH26, CDH23, CDH24, CDH22, CDH1) dissociates from CTNND1/CTNND2 and CTNNB1.
* CTNND1/CTNND2 activates VAV3/VAV1/VAV2.
* CTNND1/CTNND2 inhibits RHOA.
* VAV3/VAV1/VAV2 activates CDC42 and RAC1/RAC2/RAC3.
* RHOA activates ROCK1/ROCK2.
* ROCK1/ROCK2 indirectly activates CHUK/IKBKB/IKBKG.
* CHUK/IKBKB/IKBKG phosphorylates NFKBIA.
* NFKBIA dissociates from the complex of NFKB1 + RELA.
* CTNNB1 indirectly activates CTNNB1.
* CTNNB1 dissociates from CTNNA1/CTNNA2/CTNNA3.
* CTNNB1 activates the complex of LEF1 group (LEF1, TCF7, TCF7L2, TCF7L1) + CREBBP/EP300.
* CTNNA1/CTNNA2/CTNNA3 inhibits CHUK/IKBKB/IKBKG.
* GSK3B inhibits CTNNB1 by phosphorylation.
* The complex of PCDHAC2 group (PCDHAC2, PCDHAC1, PCDHA13, PCDHA12, PCDHA11, PCDHA10, PCDHA8, PCDHA7, PCDHA6, PCDHA5, PCDHA4, PCDHA3, PCDHA2, PCDHA1, PCDHA9) + PCDHB5 group (PCDHB5, PCDHB1, PCDHB15, PCDHB14, PCDHB13, PCDHB12, PCDHB11, PCDHB10, PCDHB9, PCDHB8, PCDHB7, PCDHB6, PCDHB4, PCDHB3, PCDHB2, PCDHB16) + PCDHGA12 group (PCDHGA12, PCDHGC3, PCDHGC5, PCDHGC4, PCDHGB7, PCDHGB6, PCDHGB5, PCDHGB3, PCDHGB2, PCDHGB1, PCDHGA11, PCDHGA10, PCDHGA9, PCDHGA7, PCDHGA6, PCDHGA5, PCDHGA4, PCDHGA3, PCDHGA2, PCDHGA1, PCDHGB4, PCDHGA8) inhibits PTK2B and PTK2.
* PTK2B inhibits RAC1/RAC2/RAC3.
* PTK2B inhibits GSK3B by phosphorylation.
* RAC1/RAC2/RAC3 activates WASF1.
* PCDHGC3/PCDHGC5/PCDHGC4 indirectly activates AXIN1/AXIN2.
* AXIN1/AXIN2 activates the complex of GSK3B + APC2/APC + CSNK1A1L/CSNK1A1.
* PCDHGA12 group inhibits CTNNB1.
* PPP1R1B inhibits PPP1CA/PPP1CB/PPP1CC.
* CDH2 group binds CTNNB1, JUP and CTNND1/CTNND2.
* CDH2 group activates EGFR/ERBB2, FGFR1, MET, FLT4/KDR, IGF1R and PDGFRA/PDGFRB.
* CTNND1/CTNND2 activates ARHGAP35.
* ARHGAP35 inhibits RHOA.
* JUP binds CTNNA1/CTNNA2/CTNNA3.
* CTNNA1/CTNNA2/CTNNA3 binds WTIP/AJUBA/LIMD1, ACTB/ACTG1 and FMN1 group (FMN1, AFDN, LIMA1, TJP1, VCL, ACTN4, ACTN1).
* CTNNA1/CTNNA2/CTNNA3 activates the complex of WWC1 + NF2.
* WTIP/AJUBA/LIMD1 indirectly activates the complex of TEAD1 group (TEAD1, TEAD4, TEAD3, TEAD2) + YAP1/WWTR1.
* WTIP/AJUBA/LIMD1 inhibits the complex of LATS2/LATS1 + MOB1A/MOB1B.
* The complex of LATS2/LATS1 + MOB1A/MOB1B inhibits the complex of TEAD1 group + YAP1/WWTR1 by phosphorylation.
* FMN1 group binds ACTB/ACTG1.
* CTNNB1 binds CTNNA1/CTNNA2/CTNNA3.
* WWC1 activates the complex of LATS2/LATS1 + MOB1A/MOB1B.
* NF2 activates the complex of SAV1 + STK3.
* The complex of SAV1 + STK3 activates LATS2/LATS1 by phosphorylation.
* PCDH11X group (PCDH11X, PCDH1, PCDH7, PCDH9, PCDH20, PCDH11Y) inhibits PPP1CA/PPP1CB/PPP1CC and CTNNB1.
* PCDH17 group (PCDH17, PCDH8, PCDH12, PCDH18, PCDH19, PCDH10) indirectly activates the complex of GSK3B + APC2/APC + CSNK1A1L/CSNK1A1.
* PCDH8 activates TAOK3/TAOK1/TAOK2.
* PCDH8 binds CDH2/CDH11.
* TAOK3/TAOK1/TAOK2 activates MAP2K3 by phosphorylation.
* MAP2K3 activates MAPK14 group (MAPK14, MAPK11, MAPK13, MAPK12) by phosphorylation.
* MAPK14 group activates the complex of CDH2 + PCDH8 + TAOK3/TAOK1/TAOK2.
* EGFR/ERBB2 indirectly activates RRAS2 group (RRAS2, MRAS, HRAS, KRAS, NRAS, RRAS).
* RRAS2 group activates RAF1.
* RAF1 activates MAP2K1/MAP2K2 by phosphorylation.
* MAP2K1/MAP2K2 activates MAPK1/MAPK3 by phosphorylation.
* PCDH10 binds CDH2 and the complex of WASF1 + ABI2 + BRK1 + NCKAP1/NCKAP1L + CYFIP1/CYFIP2.
* The complex of WASF1 + ABI2 + BRK1 + NCKAP1/NCKAP1L + CYFIP1/CYFIP2 activates ARPC5 group.
* ACTB/ACTG1 indirectly activates CDH2 and GABRR3 group (GABRR3, GABRA1, GABRA2, GABRA3, GABRA4, GABRA5, GABRA6, GABRB1, GABRB2, GABRB3, GABRD, GABRE, GABRG1, GABRG2, GABRG3, GABRP, GABRR1, GABRR2, GABRQ).
* PCDH19 binds GABRR3 group and the complex of WASF1 + ABI2 + BRK1 + NCKAP1/NCKAP1L + CYFIP1/CYFIP2.
* DSG1 binds ERBIN.
* ERBIN inhibits SHOC2.
* SHOC2 activates RRAS2 group.
* DSG3 binds PKP1.
* PKP1 inhibits the complex of YWHAQ group (YWHAQ, YWHAB, YWHAE, YWHAG, YWHAH, YWHAZ) + YAP1/WWTR1.
* PKP2 indirectly activates YAP1/WWTR1.
* PCDH15 binds CDH23.
* CDH23 binds USH1C/USH1G.
* USH1C/USH1G binds MYO1H group (MYO1H, MYO1B, MYO1F, MYO1A, MYO1C, MYO1D, MYO1E, MYO7A, MYO1G).
* CDH23 binds PCDH15.
* PCDH15 binds the complex of LHFPL2 group (LHFPL2, LHFPL6, LHFPL5, LHFPL1, LHFPL4, LHFPL3) + TMIE + TMC6 group (TMC6, TMC1, TMC2, TMC8, TMC4, TMC3, TMC5, TMC7) + CIB2.
* WNT16 group activates the complex of LRP6/LRP5 + FZD10 group.
* The complex of LRP6/LRP5 + FZD10 group indirectly activates CTNNB1.
* CTNNB1 activates the complex of LEF1 group + CREBBP/EP300.
* The complex of DSG4 group (DSG4, DSG1, DSG2, DSG3) + DSC1/DSC2/DSC3 binds the complex of PKP3/PKP1/PKP2 + DSP + JUP.
* The complex of DSG4 group + DSC1/DSC2/DSC3 indirectly activates GJA1 and SCN3B group (SCN3B, SCN1B, SCN2B, SCN4B, SCN5A).
* The complex of PKP3/PKP1/PKP2 + DSP + JUP binds KRT71 group (KRT71, KRT74, KRT40, KRT72, KRT80, KRT25, KRT28, DES, KRT24, KRT78, KRT23, KRT6C, KRT73, KRT79, KRT27, KRT26, KRT77, KRT1, KRT2, KRT3, KRT4, KRT5, KRT6A, KRT6B, KRT7, KRT8, KRT9, KRT10, KRT12, KRT13, KRT14, KRT15, KRT16, KRT17, KRT18, KRT19, KRT31, KRT32, KRT33A, KRT33B, KRT34, KRT35, KRT81, KRT82, KRT83, KRT84, KRT85, KRT86, KRT39, KRT76, KRT20, VIM, KRT38, KRT37, KRT36, KRT75, 100653049 [KRT1]).
* JUP inhibits CTNNB1.
* DCHS2/DCHS1 binds FAT4.
* FAT4 binds AMOTL1/AMOTL2, the complex of MPDZ + PALS1 and ATN1/RERE.
* CELSR3/CELSR2/CELSR1 binds the complex of CELSR3/CELSR2/CELSR1 + VANGL2/VANGL1.
* FAT3/FAT1 binds ATN1/RERE, ABI2 group (ABI2, NCKAP1, CYFIP1, CYFIP2, NCKAP1L, BRK1, WASF1) and EVL/ENAH/VASP.
* VANGL2/VANGL1 activates PRICKLE1 group (PRICKLE1, PRICKLE2, PRICKLE4, PRICKLE3).
* WNT5A/WNT11/WNT5B activates the complex of CELSR3/CELSR2/CELSR1 + FZD10 group.
* The complex of CELSR3/CELSR2/CELSR1 + FZD10 group activates the complex of DVL1/DVL2/DVL3 + ANKRD6.
* The complex of DVL1/DVL2/DVL3 + ANKRD6 activates DAAM1/DAAM2.
* The complex of DVL1/DVL2/DVL3 + ANKRD6 indirectly activates RAC1/RAC2/RAC3.
* DAAM1/DAAM2 dissociates from RHOA.
* RHOA indirectly activates MAPK8/MAPK9/MAPK10.
* RAC1/RAC2/RAC3 indirectly activates MAPK8/MAPK9/MAPK10.

## Genes
* CDH2 (1000): cadherin 2 [K06736]
* CDH3 (1001): cadherin 3 [K06796]
* CDH4 (1002): cadherin 4 [K06797]
* CDH5 (1003): cadherin 5 [K06533]
* CDH6 (1004): cadherin 6 [K06798]
* CDH7 (1005): cadherin 7 [K06799]
* CDH8 (1006): cadherin 8 [K06800]
* 100653049: keratin, type I cuticular Ha4 [K07604]
* CDH9 (1007): cadherin 9 [K06801]
* CDH10 (1008): cadherin 10 [K06802]
* USH1C (10083): USH1 protein network component harmonin [K21877]
* CDH11 (1009): cadherin 11 [K06803]
* ARPC5 (10092): actin related protein 2/3 complex subunit 5 [K05754]
* ARPC4 (10093): actin related protein 2/3 complex subunit 4 [K05755]
* ARPC3 (10094): actin related protein 2/3 complex subunit 3 [K05756]
* ARPC1B (10095): actin related protein 2/3 complex subunit 1B [K05757]
* ACTR3 (10096): actin related protein 3 [K18584]
* ACTR2 (10097): actin related protein 2 [K17260]
* CDH12 (1010): cadherin 12 [K06804]
* ARPC2 (10109): actin related protein 2/3 complex subunit 2 [K05758]
* CDH13 (1012): cadherin 13 [K06808]
* CDH15 (1013): cadherin 15 [K06809]
* CDH16 (1014): cadherin 16 [K06810]
* CDH17 (1015): cadherin 17 [K06811]
* ABI2 (10152): abl interactor 2 [K05751]
* CDH18 (1016): cadherin 18 [K06805]
* LHFPL2 (10184): LHFPL tetraspan subfamily member 2 [K23893]
* LHFPL6 (10186): LHFPL tetraspan subfamily member 6 [K23893]
* ADAM10 (102): ADAM metallopeptidase domain 10 [K06704; EC 3.4.24.81]
* APC2 (10297): APC regulator of Wnt signaling pathway 2 [K02085]
* YAP1 (10413): Yes1 associated transcriptional regulator [K16687]
* VAV3 (10451): vav guanine nucleotide exchange factor 3 [K05730]
* CIB2 (10518): calcium and integrin binding family member 2 [K23837]
* ARPC1A (10552): actin related protein 2/3 complex subunit 1A [K05757]
* NCKAP1 (10787): NCK associated protein 1 [K05750]
* YWHAQ (10971): tyrosine 3-monooxygenase/tryptophan 5-monooxygenase activation protein theta [K16197]
* PKP3 (11187): plakophilin 3 [K28841]
* FZD10 (11211): frizzled class receptor 10 [K02842]
* KRT71 (112802): keratin 71 [K07605]
* TMC6 (11322): transmembrane channel like 6 [K21988]
* CHUK (1147): component of inhibitor of nuclear factor kappa B kinase complex [K04467; EC 2.7.11.10]
* TMC1 (117531): transmembrane channel like 1 [K21988]
* TMC2 (117532): transmembrane channel like 2 [K21988]
* FAT3 (120114): FAT atypical cadherin 3 [K16506]
* KRT74 (121391): keratin 74 [K07605]
* CSNK1A1L (122011): casein kinase 1 alpha 1 like [K08957; EC 2.7.11.1]
* USH1G (124590): USH1 protein network component sans [K21878]
* KRT40 (125115): keratin 40 [K07604]
* WTIP (126374): WT1 interacting protein [K16682]
* CREBBP (1387): CREB binding lysine acetyltransferase [K04498; EC 2.3.1.48]
* KRT72 (140807): keratin 72 [K07605]
* MAPK14 (1432): mitogen-activated protein kinase 14 [K04441; EC 2.7.11.24]
* PRICKLE1 (144165): prickle planar cell polarity protein 1 [K04511]
* KRT80 (144501): keratin 80 [K07605]
* CSNK1A1 (1452): casein kinase 1 alpha 1 [K08957; EC 2.7.11.1]
* TMC8 (147138): transmembrane channel like 8 [K21988]
* KRT25 (147183): keratin 25 [K07604]
* DSG4 (147409): desmoglein 4 [K07599]
* TMC4 (147798): transmembrane channel like 4 [K21988]
* CTNNA1 (1495): catenin alpha 1 [K05691]
* CTNNA2 (1496): catenin alpha 2 [K05691]
* CTNNB1 (1499): catenin beta 1 [K02105]
* CTNND1 (1500): catenin delta 1 [K05690]
* CTNND2 (1501): catenin delta 2 [K23491]
* AMOTL1 (154810): angiomotin like 1 [K06104]
* KRT28 (162605): keratin 28 [K07604]
* PRICKLE2 (166336): prickle planar cell polarity protein 2 [K04511]
* DES (1674): desmin [K07610]
* ATN1 (1822): atrophin 1 [K05626]
* DSC1 (1823): desmocollin 1 [K07600]
* DSC2 (1824): desmocollin 2 [K07601]
* DSC3 (1825): desmocollin 3 [K07602]
* DSG1 (1828): desmoglein 1 [K07596]
* DSG2 (1829): desmoglein 2 [K07597]
* DSG3 (1830): desmoglein 3 [K07598]
* DSP (1832): desmoplakin [K10381]
* DVL1 (1855): dishevelled segment polarity protein 1 [K02353]
* DVL2 (1856): dishevelled segment polarity protein 2 [K02353]
* DVL3 (1857): dishevelled segment polarity protein 3 [K02353]
* KRT24 (192666): keratin 24 [K07604]
* CELSR3 (1951): cadherin EGF LAG seven-pass G-type receptor 3 [K04602]
* CELSR2 (1952): cadherin EGF LAG seven-pass G-type receptor 2 [K04601]
* EGFR (1956): epidermal growth factor receptor [K04361; EC 2.7.10.1]
* KRT78 (196374): keratin 78 [K07605]
* GABRR3 (200959): gamma-aminobutyric acid type A receptor subunit rho3 [K05190]
* EP300 (2033): EP300 lysine acetyltransferase [K04498; EC 2.3.1.48]
* ERBB2 (2064): erb-b2 receptor tyrosine kinase 2 [K05083; EC 2.7.10.1]
* PTK2B (2185): protein tyrosine kinase 2 beta [K05871; EC 2.7.10.2]
* FAT1 (2195): FAT atypical cadherin 1 [K16506]
* FAT2 (2196): FAT atypical cadherin 2 [K16506, K28839]
* LHFPL5 (222662): LHFPL tetraspan subfamily member 5 [K23893]
* FGFR1 (2260): fibroblast growth factor receptor 1 [K04362; EC 2.7.10.1]
* RRAS2 (22800): RAS related 2 [K07830]
* MRAS (22808): muscle RAS oncogene homolog [K07831]
* ANKRD6 (22881): ankyrin repeat domain 6 [K21435]
* DAAM1 (23002): dishevelled associated activator of morphogenesis 1 [K04512]
* CYFIP1 (23191): cytoplasmic FMR1 interacting protein 1 [K05749]
* FLT4 (2324): fms related receptor tyrosine kinase 4 [K05097; EC 2.7.10.1]
* WWC1 (23286): WW and C2 domain containing 1 [K16685]
* NCSTN (23385): nicastrin [K06171]
* DAAM2 (23500): dishevelled associated activator of morphogenesis 2 [K04512]
* FZD2 (2535): frizzled class receptor 2 [K02235]
* GABRA1 (2554): gamma-aminobutyric acid type A receptor subunit alpha1 [K05175]
* GABRA2 (2555): gamma-aminobutyric acid type A receptor subunit alpha2 [K05175]
* GABRA3 (2556): gamma-aminobutyric acid type A receptor subunit alpha3 [K05175]
* GABRA4 (2557): gamma-aminobutyric acid type A receptor subunit alpha4 [K05175]
* GABRA5 (2558): gamma-aminobutyric acid type A receptor subunit alpha5 [K05175]
* GABRA6 (2559): gamma-aminobutyric acid type A receptor subunit alpha6 [K05175]
* GABRB1 (2560): gamma-aminobutyric acid type A receptor subunit beta1 [K05181]
* GABRB2 (2561): gamma-aminobutyric acid type A receptor subunit beta2 [K05181]
* GABRB3 (2562): gamma-aminobutyric acid type A receptor subunit beta3 [K05181]
* GABRD (2563): gamma-aminobutyric acid type A receptor subunit delta [K05184]
* GABRE (2564): gamma-aminobutyric acid type A receptor subunit epsilon [K05185]
* GABRG1 (2565): gamma-aminobutyric acid type A receptor subunit gamma1 [K05186]
* GABRG2 (2566): gamma-aminobutyric acid type A receptor subunit gamma2 [K05186]
* GABRG3 (2567): gamma-aminobutyric acid type A receptor subunit gamma3 [K05186]
* GABRP (2568): gamma-aminobutyric acid type A receptor subunit pi [K05189]
* GABRR1 (2569): gamma-aminobutyric acid type A receptor subunit rho1 [K05190]
* GABRR2 (2570): gamma-aminobutyric acid type A receptor subunit rho2 [K05190]
* TMIE (259236): transmembrane inner ear [K23907]
* WWTR1 (25937): WW domain containing transcription regulator 1 [K16820]
* KRT23 (25984): keratin 23 [K07604]
* PCDHGA12 (26025): protocadherin gamma subfamily A, 12 [K16495]
* PCDHB5 (26167): protocadherin beta 5 [K16494]
* LATS2 (26524): large tumor suppressor kinase 2 [K08791; EC 2.7.11.1]
* GJA1 (2697): gap junction protein alpha 1 [K07372]
* CYFIP2 (26999): cytoplasmic FMR1 interacting protein 2 [K05749]
* PCDH17 (27253): protocadherin 17 [K16499]
* PCDH11X (27328): protocadherin 11 X-linked [K16498]
* CDH20 (28316): cadherin 20 [K06807]
* MYO1H (283446): myosin IH [K10356]
* CDH19 (28513): cadherin 19 [K06806]
* KRT6C (286887): keratin 6C [K07605]
* ARHGAP35 (2909): Rho GTPase activating protein 35 [K05732]
* CTNNA3 (29119): catenin alpha 3 [K05691]
* GSK3B (2932): glycogen synthase kinase 3 beta [K03083; EC 2.7.11.26]
* PCDHB1 (29930): protocadherin beta 1 [K16494]
* PRICKLE4 (29964): prickle planar cell polarity protein 4 [K04511]
* NCKAP1L (3071): NCK associated protein 1 like [K05750]
* KRT73 (319101): keratin 73 [K07605]
* APC (324): APC regulator of Wnt signaling pathway [K02085]
* HRAS (3265): HRas proto-oncogene, GTPase [K02833]
* KRT79 (338785): keratin 79 [K07605]
* LHFPL1 (340596): LHFPL tetraspan subfamily member 1 [K23893]
* TMC3 (342125): transmembrane channel like 3 [K21988]
* FMN1 (342184): formin 1 [K10367]
* KRT27 (342574): keratin 27 [K07604]
* IGF1R (3480): insulin like growth factor 1 receptor [K05087; EC 2.7.10.1]
* KRT26 (353288): keratin 26 [K07604]
* IKBKB (3551): inhibitor of nuclear factor kappa B kinase subunit beta [K07209; EC 2.7.11.10]
* JUP (3728): junction plakoglobin [K10056]
* KRT77 (374454): keratin 77 [K07605]
* LHFPL4 (375323): LHFPL tetraspan subfamily member 4 [K23893]
* LHFPL3 (375612): LHFPL tetraspan subfamily member 3 [K23893]
* KDR (3791): kinase insert domain receptor [K05098; EC 2.7.10.1]
* KRAS (3845): KRAS proto-oncogene, GTPase [K07827]
* KRT1 (3848): keratin 1 [K07605]
* KRT2 (3849): keratin 2 [K07605]
* KRT3 (3850): keratin 3 [K07605]
* KRT4 (3851): keratin 4 [K07605]
* KRT5 (3852): keratin 5 [K07605]
* KRT6A (3853): keratin 6A [K07605]
* KRT6B (3854): keratin 6B [K07605]
* KRT7 (3855): keratin 7 [K07605]
* KRT8 (3856): keratin 8 [K07605]
* KRT9 (3857): keratin 9 [K07604]
* KRT10 (3858): keratin 10 [K07604]
* KRT12 (3859): keratin 12 [K07604]
* KRT13 (3860): keratin 13 [K07604]
* KRT14 (3861): keratin 14 [K07604]
* KRT15 (3866): keratin 15 [K07604]
* KRT16 (3868): keratin 16 [K07604]
* RHOA (387): ras homolog family member A [K04513]
* KRT17 (3872): keratin 17 [K07604]
* KRT18 (3875): keratin 18 [K07604]
* KRT19 (3880): keratin 19 [K07604]
* KRT31 (3881): keratin 31 [K07604]
* KRT32 (3882): keratin 32 [K07604]
* KRT33A (3883): keratin 33A [K07604]
* KRT33B (3884): keratin 33B [K07604]
* KRT34 (3885): keratin 34 [K07604]
* KRT35 (3886): keratin 35 [K07604]
* KRT81 (3887): keratin 81 [K07605]
* KRT82 (3888): keratin 82 [K07605]
* KRT83 (3889): keratin 83 [K07605]
* KRT84 (3890): keratin 84 [K07605]
* KRT85 (3891): keratin 85 [K07605]
* KRT86 (3892): keratin 86 [K07605]
* KRT39 (390792): keratin 39 [K07604]
* PRICKLE3 (4007): prickle planar cell polarity protein 3 [K04511]
* LRP6 (4040): LDL receptor related protein 6 [K03068]
* LRP5 (4041): LDL receptor related protein 5 [K03068]
* MET (4233): MET proto-oncogene, receptor tyrosine kinase [K05099; EC 2.7.10.1]
* AFDN (4301): afadin, adherens junction formation factor [K05702]
* MYO1B (4430): myosin IB [K10356]
* MYO1F (4542): myosin IF [K10356]
* MYO1A (4640): myosin IA [K10356]
* MYO1C (4641): myosin IC [K10356]
* MYO1D (4642): myosin ID [K10356]
* MYO1E (4643): myosin IE [K10356]
* MYO7A (4647): myosin VIIA [K10359]
* RERE (473): arginine-glutamic acid dipeptide repeats [K05628]
* NF2 (4771): NF2, moesin-ezrin-radixin like (MERLIN) tumor suppressor [K16684]
* NFKB1 (4790): nuclear factor kappa B subunit 1 [K02580]
* NFKBIA (4792): NFKB inhibitor alpha [K04734]
* NRAS (4893): NRAS proto-oncogene, GTPase [K07828]
* PCDH1 (5097): protocadherin 1 [K16498]
* PCDHGC3 (5098): protocadherin gamma subfamily C, 3 [K16497]
* PCDH7 (5099): protocadherin 7 [K16498]
* PCDH8 (5100): protocadherin 8 [K16499, K28835]
* PCDH9 (5101): protocadherin 9 [K16498]
* APH1A (51107): aph-1A gamma-secretase subunit [K06172]
* LEF1 (51176): lymphoid enhancer binding factor 1 [K04492]
* PCDH12 (51294): protocadherin 12 [K16499]
* TAOK3 (51347): TAO kinase 3 [K04429; EC 2.7.11.1]
* KRT76 (51350): keratin 76 [K07605]
* WNT16 (51384): Wnt family member 16 [K01558]
* AMOTL2 (51421): angiomotin like 2 [K06104]
* EVL (51466): Enah/Vasp-like [K23487]
* LIMA1 (51474): LIM domain and actin binding 1 [K23026]
* PDGFRA (5156): platelet derived growth factor receptor alpha [K04363; EC 2.7.10.1]
* PDGFRB (5159): platelet derived growth factor receptor beta [K05089; EC 2.7.10.1]
* PKP1 (5317): plakophilin 1 [K10387]
* PKP2 (5318): plakophilin 2 [K12642]
* WNT4 (54361): Wnt family member 4 [K00408]
* KRT20 (54474): keratin 20 [K07604]
* PCDH18 (54510): protocadherin 18 [K16499]
* DCHS2 (54798): dachsous cadherin-related 2 [K16507]
* PPP1CA (5499): protein phosphatase 1 catalytic subunit alpha [K06269; EC 3.1.3.16]
* PPP1CB (5500): protein phosphatase 1 catalytic subunit beta [K06269; EC 3.1.3.16]
* PPP1CC (5501): protein phosphatase 1 catalytic subunit gamma [K06269; EC 3.1.3.16]
* MOB1A (55233): MOB kinase activator 1A [K06685]
* ENAH (55740): ENAH actin regulator [K05746]
* SCN3B (55800): sodium voltage-gated channel beta subunit 3 [K04847]
* BRK1 (55845): BRICK1 subunit of SCAR/WAVE actin nucleating complex [K05752]
* PSENEN (55851): presenilin enhancer, gamma-secretase subunit [K06170]
* GABRQ (55879): gamma-aminobutyric acid type A receptor subunit theta [K05192]
* ERBIN (55914): erbb2 interacting protein [K12796]
* MAPK1 (5594): mitogen-activated protein kinase 1 [K04371; EC 2.7.11.24]
* MAPK3 (5595): mitogen-activated protein kinase 3 [K04371; EC 2.7.11.24]
* MAPK8 (5599): mitogen-activated protein kinase 8 [K04440; EC 2.7.11.24]
* MAPK11 (5600): mitogen-activated protein kinase 11 [K04441; EC 2.7.11.24]
* MAPK9 (5601): mitogen-activated protein kinase 9 [K04440; EC 2.7.11.24]
* MAPK10 (5602): mitogen-activated protein kinase 10 [K04440; EC 2.7.11.24]
* MAPK13 (5603): mitogen-activated protein kinase 13 [K04441; EC 2.7.11.24]
* MAP2K1 (5604): mitogen-activated protein kinase kinase 1 [K04368; EC 2.7.12.2]
* MAP2K2 (5605): mitogen-activated protein kinase kinase 2 [K04369; EC 2.7.12.2]
* MAP2K3 (5606): mitogen-activated protein kinase kinase 3 [K04432; EC 2.7.12.2]
* PCDHGC5 (56097): protocadherin gamma subfamily C, 5 [K16497]
* PCDHGC4 (56098): protocadherin gamma subfamily C, 4 [K16497]
* PCDHGB7 (56099): protocadherin gamma subfamily B, 7 [K16496]
* PCDHGB6 (56100): protocadherin gamma subfamily B, 6 [K16496]
* PCDHGB5 (56101): protocadherin gamma subfamily B, 5 [K16496]
* PCDHGB3 (56102): protocadherin gamma subfamily B, 3 [K16496]
* PCDHGB2 (56103): protocadherin gamma subfamily B, 2 [K16496]
* PCDHGB1 (56104): protocadherin gamma subfamily B, 1 [K16496]
* PCDHGA11 (56105): protocadherin gamma subfamily A, 11 [K16495]
* PCDHGA10 (56106): protocadherin gamma subfamily A, 10 [K16495]
* PCDHGA9 (56107): protocadherin gamma subfamily A, 9 [K16495]
* PCDHGA7 (56108): protocadherin gamma subfamily A, 7 [K16495]
* PCDHGA6 (56109): protocadherin gamma subfamily A, 6 [K16495]
* PCDHGA5 (56110): protocadherin gamma subfamily A, 5 [K16495]
* PCDHGA4 (56111): protocadherin gamma subfamily A, 4 [K16495]
* PCDHGA3 (56112): protocadherin gamma subfamily A, 3 [K16495]
* PCDHGA2 (56113): protocadherin gamma subfamily A, 2 [K16495]
* PCDHGA1 (56114): protocadherin gamma subfamily A, 1 [K16495]
* PCDHB15 (56121): protocadherin beta 15 [K16494]
* PCDHB14 (56122): protocadherin beta 14 [K16494]
* PCDHB13 (56123): protocadherin beta 13 [K16494]
* PCDHB12 (56124): protocadherin beta 12 [K16494]
* PCDHB11 (56125): protocadherin beta 11 [K16494]
* PCDHB10 (56126): protocadherin beta 10 [K16494]
* PCDHB9 (56127): protocadherin beta 9 [K16494]
* PCDHB8 (56128): protocadherin beta 8 [K16494]
* PCDHB7 (56129): protocadherin beta 7 [K16494]
* PCDHB6 (56130): protocadherin beta 6 [K16494]
* PCDHB4 (56131): protocadherin beta 4 [K16494]
* PCDHB3 (56132): protocadherin beta 3 [K16494]
* PCDHB2 (56133): protocadherin beta 2 [K16494]
* PCDHAC2 (56134): protocadherin alpha subfamily C, 2 [K16493]
* PCDHAC1 (56135): protocadherin alpha subfamily C, 1 [K16493]
* PCDHA13 (56136): protocadherin alpha 13 [K16493]
* PCDHA12 (56137): protocadherin alpha 12 [K16493]
* PCDHA11 (56138): protocadherin alpha 11 [K16493]
* PCDHA10 (56139): protocadherin alpha 10 [K16493]
* PCDHA8 (56140): protocadherin alpha 8 [K16493]
* PCDHA7 (56141): protocadherin alpha 7 [K16493]
* PCDHA6 (56142): protocadherin alpha 6 [K16493]
* PCDHA5 (56143): protocadherin alpha 5 [K16493]
* PCDHA4 (56144): protocadherin alpha 4 [K16493]
* PCDHA3 (56145): protocadherin alpha 3 [K16493]
* PCDHA2 (56146): protocadherin alpha 2 [K16493]
* PCDHA1 (56147): protocadherin alpha 1 [K16493]
* PSEN1 (5663): presenilin 1 [K04505; EC 3.4.23.-]
* PSEN2 (5664): presenilin 2 [K04522; EC 3.4.23.-]
* ACTR3B (57180): actin related protein 3B [K18584]
* VANGL2 (57216): VANGL planar cell polarity protein 2 [K04510]
* PTK2 (5747): protein tyrosine kinase 2 [K05725; EC 2.7.10.2]
* PCDH19 (57526): protocadherin 19 [K16499, K28837]
* TAOK1 (57551): TAO kinase 1 [K04429; EC 2.7.11.1]
* PCDH10 (57575): protocadherin 10 [K16499, K28836]
* PCDHB16 (57717): protocadherin beta 16 [K16494]
* RAC1 (5879): Rac family small GTPase 1 [K04392]
* RAC2 (5880): Rac family small GTPase 2 [K07860]
* RAC3 (5881): Rac family small GTPase 3 [K07861]
* RAF1 (5894): Raf-1 proto-oncogene, serine/threonine kinase [K04366; EC 2.7.11.1]
* RELA (5970): RELA proto-oncogene, NF-kB subunit [K04735]
* ACTB (60): actin beta [K05692]
* CDH26 (60437): cadherin 26 [K22658]
* SAV1 (60485): salvador family WW domain containing protein 1 [K16686]
* ROCK1 (6093): Rho associated coiled-coil containing protein kinase 1 [K04514; EC 2.7.11.39]
* RRAS (6237): RAS related [K07829]
* RYK (6259): receptor like tyrosine kinase [K05128; EC 2.7.10.1]
* MAPK12 (6300): mitogen-activated protein kinase 12 [K04441; EC 2.7.11.24]
* SCN1B (6324): sodium voltage-gated channel beta subunit 1 [K04845]
* SCN2B (6327): sodium voltage-gated channel beta subunit 2 [K04846]
* SCN4B (6330): sodium voltage-gated channel beta subunit 4 [K04848]
* SCN5A (6331): sodium voltage-gated channel alpha subunit 5 [K04838]
* MYO1G (64005): myosin IG [K10356]
* CDH23 (64072): cadherin related 23 [K06813]
* PALS1 (64398): protein associated with LIN7 1, MAGUK p55 family member [K06091]
* CDH24 (64403): cadherin 24 [K06814]
* CDH22 (64405): cadherin 22 [K06812]
* PCDH20 (64881): protocadherin 20 [K16498]
* PCDH15 (65217): protocadherin related 15 [K16500]
* ACTR3C (653857): actin related protein 3C [K18584]
* STK3 (6788): serine/threonine kinase 3 [K04412]
* TCF7 (6932): transcription factor 7 [K02620]
* TCF7L2 (6934): transcription factor 7 like 2 [K04491]
* TEAD1 (7003): TEA domain transcription factor 1 [K09448]
* TEAD4 (7004): TEA domain transcription factor 4 [K09448]
* TEAD3 (7005): TEA domain transcription factor 3 [K09448]
* TJP1 (7082): tight junction protein 1 [K05701]
* ACTG1 (71): actin gamma 1 [K05692]
* VASP (7408): vasodilator stimulated phosphoprotein [K06274]
* VAV1 (7409): vav guanine nucleotide exchange factor 1 [K05730]
* VAV2 (7410): vav guanine nucleotide exchange factor 2 [K05730]
* VCL (7414): vinculin [K05700]
* VIM (7431): vimentin [K07606]
* WNT1 (7471): Wnt family member 1 [K03209]
* WNT2 (7472): Wnt family member 2 [K00182]
* WNT3 (7473): Wnt family member 3 [K00312]
* WNT5A (7474): Wnt family member 5A [K00444]
* WNT6 (7475): Wnt family member 6 [K00445]
* WNT7A (7476): Wnt family member 7A [K00572]
* WNT7B (7477): Wnt family member 7B [K00572]
* WNT8A (7478): Wnt family member 8A [K00714]
* WNT8B (7479): Wnt family member 8B [K00714]
* WNT10B (7480): Wnt family member 10B [K01357]
* WNT11 (7481): Wnt family member 11 [K01384]
* WNT2B (7482): Wnt family member 2B [K00182]
* WNT9A (7483): Wnt family member 9A [K01064]
* WNT9B (7484): Wnt family member 9B [K01064]
* YWHAB (7529): tyrosine 3-monooxygenase/tryptophan 5-monooxygenase activation protein beta [K16197]
* YWHAE (7531): tyrosine 3-monooxygenase/tryptophan 5-monooxygenase activation protein epsilon [K06630]
* YWHAG (7532): tyrosine 3-monooxygenase/tryptophan 5-monooxygenase activation protein gamma [K16198]
* YWHAH (7533): tyrosine 3-monooxygenase/tryptophan 5-monooxygenase activation protein eta [K16198]
* YWHAZ (7534): tyrosine 3-monooxygenase/tryptophan 5-monooxygenase activation protein zeta [K16197]
* FZD5 (7855): frizzled class receptor 5 [K02375]
* FAT4 (79633): FAT atypical cadherin 4 [K16669]
* FZD3 (7976): frizzled class receptor 3 [K02329]
* TMC5 (79838): transmembrane channel like 5 [K21988]
* TMC7 (79905): transmembrane channel like 7 [K21988]
* WNT10A (80326): Wnt family member 10A [K01357]
* SHOC2 (8036): SHOC2 leucine rich repeat scaffold protein [K19613]
* ACTN4 (81): actinin alpha 4 [K05699]
* WNT5B (81029): Wnt family member 5B [K00444]
* VANGL1 (81839): VANGL planar cell polarity protein 1 [K04510]
* ARPC5L (81873): actin related protein 2/3 complex subunit 5 like [K05754]
* AXIN1 (8312): axin 1 [K02157]
* AXIN2 (8313): axin 2 [K04385]
* FZD1 (8321): frizzled class receptor 1 [K02432]
* FZD4 (8322): frizzled class receptor 4 [K02354]
* FZD6 (8323): frizzled class receptor 6 [K02376]
* FZD7 (8324): frizzled class receptor 7 [K02432]
* FZD8 (8325): frizzled class receptor 8 [K02375]
* PCDH11Y (83259): protocadherin 11 Y-linked [K16498]
* FZD9 (8326): frizzled class receptor 9 [K02842]
* TCF7L1 (83439): transcription factor 7 like 1 [K04490]
* APH1B (83464): aph-1B gamma-secretase subunit [K06172]
* PPP1R1B (84152): protein phosphatase 1 regulatory inhibitor subunit 1B [K15494]
* TEAD2 (8463): TEA domain transcription factor 2 [K09448]
* AJUBA (84962): ajuba LIM protein [K16682]
* IKBKG (8517): inhibitor of nuclear factor kappa B kinase regulatory subunit gamma [K07210]
* PCDHGB4 (8641): protocadherin gamma subfamily B, 4 [K16496]
* DCHS1 (8642): dachsous cadherin-related 1 [K16507]
* KRT38 (8687): keratin 38 [K07604]
* KRT37 (8688): keratin 37 [K07604]
* KRT36 (8689): keratin 36 [K07604]
* ACTN1 (87): actinin alpha 1 [K05699]
* MPDZ (8777): multiple PDZ domain crumbs cell polarity complex component [K06095]
* WASF1 (8936): WASP family member 1 [K05753]
* WNT3A (89780): Wnt family member 3A [K00312]
* LIMD1 (8994): LIM domain containing 1 [K16682]
* LATS1 (9113): large tumor suppressor kinase 1 [K08791; EC 2.7.11.1]
* KRT75 (9119): keratin 75 [K07605]
* MOB1B (92597): MOB kinase activator 1B [K06685]
* TAOK2 (9344): TAO kinase 2 [K04429; EC 2.7.11.1]
* ROCK2 (9475): Rho associated coiled-coil containing protein kinase 2 [K04514, K17388; EC 2.7.11.39, 2.7.11.39]
* CELSR1 (9620): cadherin EGF LAG seven-pass G-type receptor 1 [K04600]
* PCDHGA8 (9708): protocadherin gamma subfamily A, 8 [K16495]
* PCDHA9 (9752): protocadherin alpha 9 [K16493]
* CDC42 (998): cell division cycle 42 [K04393]
* CDH1 (999): cadherin 1 [K05689]
